MNXR146057: Phosphatidylinositol 4-phosphate 5-kinase

Reaction: ATP (MNXM3) + 1-phosphatidyl-1D-myo-inositol 4-phosphate(3-) (MNXM727361) = ADP (MNXM40333) + Phosphatidylinositol 4,5-bisphosphate (MNXM732423)
Not balanced or not checked.
EC numbers: 2.7.1.68 (1-phosphatidylinositol-4-phosphate 5-kinase)

The same reaction in each source database:
- BiGG PI4P5K_cho (Phosphatidylinositol 4-phosphate 5-kinase): ADP C10H12N5O10P2 + H+ + Phosphatidylinositol 4,5-bisphosphate = ATP C10H12N5O13P3 + 1-phosphatidyl-1D-myo-inositol 4-phosphate(3-)
- BiGG PI4P5Kn_cho (Phosphatidylinositol 4-phosphate 5-kinase, nuclear): ADP C10H12N5O10P2 + H+ + Phosphatidylinositol 4,5-bisphosphate = ATP C10H12N5O13P3 + 1-phosphatidyl-1D-myo-inositol 4-phosphate(3-)
